SynGO synapse annotation of Scn8a
GO-CAM causal activity model. Organism: Rattus norvegicus.
Rationale: Nav1.6 sodium channel located in the postsynaptic membrane 6/3/2018 Pim - Based on the known transmembrane topology of the protein, the "integral component of ... membrane" term was chosen.. Experimental description: p.5617: Vibratome sections of cerebral cortex and cerebellum were cut from a female rat brain

Annotated activities:
1. activity of Scn8a [PMID 10779552]
   occurs in: postsynaptic density membrane (part of parallel fiber to Purkinje cell synapse) [PMID 10779552]
2. activity of Scn8a [PMID 10779552]
   occurs in: postsynaptic density membrane (part of glutamatergic synapse (part of neocortex)) [PMID 10779552]

Gene products: Scn8a